Possible Homo sapiens genes, matched automatically to the figure's text: TLR2, TLR4, MYD88, TF, NRIP3

Caption: MAPKs in the DAMP perception in innate immune cells. DAMPs interact with multiple PRRs of innate immune cells and trigger the maturation of DC to mature APCs or the synthesis and release of Type I interferons (IFNs), cytokines, chemokines, and other pro-inflammatory compounds. Toll-like receptors (TLRs) such as TLR2 or TLR4 are located on the outer membrane, sense class I DAMPs (such as HMGB1) and initiate a pathway dependent on MyD88 and other mediators that triggers cascades that depend on mitogen-activated protein kinases, MAPKs (among others) and activate NF-κB and other transcription factors (TF). Nucleic acids can also be sensed via TLRs 3,7,8,9, which are located on the endosomal membrane, and activate the same downstream pathways.
Paper: Danger signals – damaged-self recognition across the tree of life. Martin Heil, et al. Front Plant Sci. 2014;5:578. PMC4215617, F3
Pathway figure: MAPKs in the DAMP perception in innate immune cells
